Organism: Brucella abortus (strain 2308)

Sub-pathway: CMP-3-deoxy-D-manno-octulosonate from 3-deoxy-D-manno-octulosonate and CTP
Step 1 of 1: 3-deoxy-manno-octulosonate cytidylyltransferase, gene kdsB (BAB1_0035), UniProt Q2YPQ5, EC 2.7.7.38
  3-deoxy-alpha-D-manno-oct-2-ulosonate + CTP = CMP-3-deoxy-beta-D-manno-octulosonate + diphosphate [RHEA:23448]
  Location: Cytoplasm
  Function: Activates KDO (a required 8-carbon sugar) for incorporation into bacterial lipopolysaccharide in Gram-negative bacteria.
  Evidence for the pathway: by sequence model

Pathway: CMP-3-deoxy-D-manno-octulosonate biosynthesis (nucleotide-sugar biosynthesis) in Brucella abortus (strain 2308).
